EC 2.3.1.10: hydrogen-sulfide S-acetyltransferase (BRENDA)
Reaction: acetyl-CoA + hydrogen sulfide = CoA + thioacetate
Class: Transferases > Acyltransferases > Transferring groups other than aminoacyl groups
Synonyms: acetyltransferase, hydrogen sulfide, hydrogen sulfide acetyltransferase

Protein in Columba sp.: pigeon [Brady 1954]
Natural substrates and products in Columba sp.: acetyl-CoA + hydrogen sulfide -> CoA + thioacetate [Brady 1954]
Substrates and products in Columba sp.: acetyl-CoA + hydrogen sulfide -> CoA + thioacetate (probably the reverse reaction of an enzyme that catalyzes the reaction of SH-CoA with thioacetate and sulfanilamide, 2-mercaptoethanol or choline) [Brady 1954]
Source tissue in Columba sp.: liver [Brady 1954]
pH optimum in Columba sp.: 7 (assay at) [Brady 1954]
Temperature optimum in Columba sp.: 30 °C (assay at) [Brady 1954]
Stability in Columba sp.: acetone fractionation inactivates [Brady 1954]; alcohol fractionation inactivates [Brady 1954]; ammonium sulfate fractionation inactivates [Brady 1954]

Protein in Clostridium kluyveri: studied in [Brady 1954]
Natural substrates and products in Clostridium kluyveri: acetyl-CoA + hydrogen sulfide -> CoA + thioacetate [Brady 1954]
Substrates and products in Clostridium kluyveri: acetyl-CoA + hydrogen sulfide -> CoA + thioacetate (probably the reverse reaction of an enzyme that catalyzes the reaction of SH-CoA with thioacetate and sulfanilamide, 2-mercaptoethanol or choline) [Brady 1954]
pH optimum in Clostridium kluyveri: 7 (assay at) [Brady 1954]
Temperature optimum in Clostridium kluyveri: 30 °C (assay at) [Brady 1954]
Stability in Clostridium kluyveri: acetone fractionation inactivates [Brady 1954]; alcohol fractionation inactivates [Brady 1954]; ammonium sulfate fractionation inactivates [Brady 1954]

References:
[Brady 1954] Brady, R.O.; Stadtman, E.R. Enzymatic thioltransacetylation (1954), J. Biol. Chem., 211, 621-629.